enabled by ISW1 Scer
Organism: Saccharomyces cerevisiae S288C
Type: Gene Ontology causal activity model

Activities:
1. mRNA 3'-UTR binding, enabled by ISW1 [PMID 36284099]
   input: HAC1 [PMID 36284099]
   occurs in: nucleus [PMID 36284099]
   part of: negative regulation of RNA export from nucleus (part of negative regulation of IRE1-mediated unfolded protein response) [PMID 36284099]

Gene products: HAC1, ISW1